Candidate Homo sapiens genes, from OCR of the figure and alias matching: DVL3, DVL1, DVL2, PRKCA, PRKCE, PRKCG, PRKCH, PRKCQ, PRKCB, PRKCD, PRKCI, PRKCZ, PRKD3

Caption: Schematic presentation of our findings showing the role of CELSR1 in the ischemic brain.
Paper: CELSR1 Promotes Neuroprotection in Cerebral Ischemic Injury Mainly through the Wnt/PKC Signaling Pathway. Li-Hong Wang, et al. Int J Mol Sci. 2020 Feb;21(4):1267. PMC7072880, F8
Pathway figure: Schematic presentation of our findings showing the role of CELSR1 in the ischemic brain
